Organism: Dengue virus 2 Thailand/NGS-C/1944
EC: 3.4.21.91, 3.6.1.15, 3.6.4.13, 2.1.1.56, 2.1.1.57, 2.7.7.48
Specific function: Plays a role in virus budding by binding to the cell membrane and gathering the viral RNA into a nucleocapsid that forms the core of a mature virus particle. During virus entry, may induce genome penetration into the host cytoplasm after hemifusion induced by the surface proteins. Can migrate to the cell nucleus where it modulates host functions. Overcomes the anti-viral effects of host EXOC1 by sequestering and degrading the latter through the proteasome degradation pathway.Inhibits RNA silencing by interfering with host Dicer.Prevents premature fusion activity of envelope proteins in trans-Golgi by binding to envelope protein E at pH6.0. After virion release in extracellular space, gets dissociated from E dimers.Acts as a chaperone for envelope protein E during intracellular virion assembly by masking and inactivating envelope protein E fusion peptide. prM is the only viral peptide matured by host furin in the trans-Golgi network probably to avoid catastrophic activation of the viral fusion activity in acidic Golgi compartment prior to virion release. prM-E cleavage is inefficient, and many virions are only partially matured. These uncleaved prM would play a role in immune evasion.May play a role in virus budding. Exerts cytotoxic effects by activating a mitochondrial apoptotic pathway through M ectodomain. May display a viroporin activity.Binds to host cell surface receptor and mediates fusion between viral and cellular membranes. Envelope protein is synthesized in the endoplasmic reticulum in the form of heterodimer with protein prM. They play a role in virion budding in the ER, and the newly formed immature particle is covered with 60 spikes composed of heterodimer between precursor prM and envelope protein E. The virion is transported to the Golgi apparatus where the low pH causes dissociation of PrM-E heterodimers and formation of E homodimers. prM-E cleavage is inefficient, and many virions are only partially matured. These uncleaved prM would play a role in immune evasion.Involved in immune evasion, pathogenesis and viral replication. Once cleaved off the polyprotein, is targeted to three destinations: the viral replication cycle, the plasma membrane and the extracellular compartment. Essential for viral replication. Required for formation of the replication complex and recruitment of other non-structural proteins to the ER-derived membrane structures. Excreted as a hexameric lipoparticle that plays a role against host immune response. Antagonizing the complement function. Binds to the host macrophages and dendritic cells. Inhibits signal transduction originating from Toll-like receptor 3 (TLR3).Disrupts the host endothelial glycocalyx layer of host pulmonary microvascular endothelial cells, inducing degradation of sialic acid and shedding of heparan sulfate proteoglycans. NS1 induces expression of sialidases, heparanase, and activates cathepsin L, which activates heparanase via enzymatic cleavage. These effects are probably linked to the endothelial hyperpermeability observed in severe dengue disease.Component of the viral RNA replication complex that functions in virion assembly and antagonizes the host immune response.Required cofactor for the serine protease function of NS3. May have membrane-destabilizing activity and form viroporins (By similarity).Displays three enzymatic activities: serine protease, NTPase and RNA helicase. NS3 serine protease, in association with NS2B, performs its autocleavage and cleaves the polyprotein at dibasic sites in the cytoplasm: C-prM, NS2A-NS2B, NS2B-NS3, NS3-NS4A, NS4A-2K and NS4B-NS5. NS3 RNA helicase binds RNA and unwinds dsRNA in the 3' to 5' direction.Regulates the ATPase activity of the NS3 helicase activity. NS4A allows NS3 helicase to conserve energy during unwinding. Plays a role in the inhibition of the host innate immune response. Interacts with host MAVS and thereby prevents the interaction between DDX58 and MAVS. In turn, IFN-beta production is impaired. Interacts with host AUP1 which mediates induction of lipophagy in host cells and facilitates production of virus progeny particles (By similarity).Functions as a signal peptide for NS4B and is required for the interferon antagonism activity of the latter.Induces the formation of ER-derived membrane vesicles where the viral replication takes place. Inhibits interferon (IFN)-induced host STAT1 phosphorylation and nuclear translocation, thereby preventing the establishment of cellular antiviral state by blocking the IFN-alpha/beta pathway.Replicates the viral (+) and (-) RNA genome, and performs the capping of genomes in the cytoplasm. NS5 methylates viral RNA cap at guanine N-7 and ribose 2'-O positions. Besides its role in RNA genome replication, also prevents the establishment of cellular antiviral state by blocking the interferon-alpha/beta (IFN-alpha/beta) signaling pathway. Inhibits host TYK2 and STAT2 phosphorylation, thereby preventing activation of JAK-STAT signaling pathway (By similarity). May reduce immune responses by preventing the recruitment of the host PAF1 complex to interferon-responsive genes (By similarity).
Domains: FtsJ (PF01728), Flavi_DEAD (PF07652), Flavi_capsid (PF01003), Flavi_glycop_C (PF02832), Flavi_glycoprot (PF00869), Flavi_M (PF01004), Flavi_NS1 (PF00948), Flavi_NS2A (PF01005), Flavi_NS2B (PF01002), Flavi_NS4A (PF01350), Flavi_NS4B (PF01349), Flavi_NS5 (PF00972), Flavi_propep (PF01570), Peptidase_S7 (PF00949)

Gene Ontology
Biological process: suppression by virus of host STAT2 activity; viral RNA genome replication; suppression by virus of host type I interferon-mediated signaling pathway; fusion of virus membrane with host endosome membrane; clathrin-dependent endocytosis of virus by host cell; induction by virus of host autophagy; pore formation by virus in membrane of host cell; suppression by virus of host MAVS activity; suppression by virus of host TYK2 activity; virion attachment to host cell; protein oligomerization
Cellular component: integral to membrane of host cell; host cell perinuclear region of cytoplasm; host cell mitochondrion; virion membrane; host cell endoplasmic reticulum membrane; host cell nucleus; integral to membrane; viral capsid; extracellular region; viral envelope
Molecular function: metal ion binding; ATP binding; RNA helicase activity; double-stranded RNA binding; nucleoside-triphosphatase activity; protein dimerization activity; mRNA (guanine-N7-)-methyltransferase activity; mRNA (nucleoside-2'-O-)-methyltransferase activity; structural molecule activity; RNA-directed RNA polymerase activity; ion channel activity; serine-type endopeptidase activity

References
PMID 2714651, PMID 2964755, PMID 7642575, PMID 16436383, PMID 15917225, PMID 17276984, PMID 23408612, PMID 2952760

Protein: Genome polyprotein (UniProt P14340, HMDBP14314)